A mathematical model


Rules and equations
- d(V_membrane)/dt = (-1) / Cm * (i_Kr + i_Ks + i_Na + i_Ca_L + i_Ca_T + i_to + i_K1 + i_B_Na + i_B_Ca + i_B_Cl + i_p + i_CaP + i_NaCa + i_Stim)
- d(m)/dt = alpha_m * (1 - m) - beta_m * m
- d(h1)/dt = (h_infinity - h1) / tau_h1
- d(h2)/dt = (h_infinity - h2) / tau_h2
- d(d_L)/dt = (d_L_infinity - d_L) / tau_d_L
- d(f_L)/dt = (f_L_infinity - f_L) / tau_f_L
- d(d_T)/dt = (d_T_infinity - d_T) / tau_d_T
- d(f_T)/dt = (f_T_infinity - f_T) / tau_f_T
- d(r)/dt = (r_infinity - r) / tau_r
- d(s1)/dt = (s1_infinity - s1) / tau_s1
- d(s2)/dt = (s2_infinity - s2) / tau_s2
- d(s3)/dt = (s3_infinity - s3) / tau_s3
- d(z)/dt = (z_infinity - z) / tau_z
- d(p_a)/dt = (p_a_infinity - p_a) / tau_p_a
- d(p_i)/dt = (p_i_infinity - p_i) / tau_p_i
- d(Na_i)/dt = (-(i_Na + i_B_Na + 3 * i_p + 3 * i_NaCa)) / (Vol_i * F)
- d(K_i)/dt = (-(i_to + i_K1 + i_Kr + i_Ks - 2 * i_p)) / (Vol_i * F)
- d(Ca_i)/dt = (-(i_Ca_L + i_Ca_T + i_B_Ca + i_CaP - 2 * i_NaCa + i_up - i_rel)) / (2 * Vol_Ca * F) - (0.08 * dOTCdt + 0.16 * dOTMgCdt + 0.045 * dOCdt)
- d(O_C)/dt = dOCdt
- d(O_TC)/dt = dOTCdt
- d(O_TMgC)/dt = dOTMgCdt
- d(O_TMgMg)/dt = 2000 * Mg_i * (1 - O_TMgC - O_TMgMg) - 666 * O_TMgMg
- d(O_Calse)/dt = 480 * Ca_rel * (1 - O_Calse) - 400 * O_Calse
- d(Ca_rel)/dt = (i_tr - i_rel) / (2 * Vol_rel * F) - 31 * O_Calse
- d(Ca_up)/dt = (i_up - i_tr) / (2 * Vol_up * F)
- d(F1)/dt = k_F3 * F3 - r_act * F1
- d(F2)/dt = r_act * F1 - r_inact * F2
- d(F3)/dt = F2 * r_inact - k_F3 * F3
- i_Stim = {stim_amplitude if time >= stim_start and time <= stim_end and time - stim_start - floor((time - stim_start) / stim_period) * stim_period <= stim_duration; otherwise 0}
- E_Na = R * T / F * ln(Na_c / Na_i)
- i_Na = P_Na * m^3 * (0.635 * h1 + 0.365 * h2) * Na_c * V_membrane * F^2 / (R * T) * (exp((V_membrane - E_Na) * F / (R * T)) - 1) / (exp(V_membrane * F / (R * T)) - 1)
- E0_m = V_sodium_current_m_gate + 44.4
- alpha_m = (-460) * E0_m / (exp(E0_m / (-12.673)) - 1)
- beta_m = 18400 * exp(E0_m / (-12.673))
- alpha_h = 44.9 * exp((V_sodium_current_h1_gate + 66.9) / (-5.57))
- beta_h = 1491 / (1 + 323.3 * exp((V_sodium_current_h1_gate + 94.6) / (-12.9)))
- h_infinity = alpha_h / (alpha_h + beta_h)
- tau_h1 = 0.03 / (1 + exp((V_sodium_current_h1_gate + 40) / 6)) + 0.00035
- tau_h2 = 0.12 / (1 + exp((V_sodium_current_h2_gate + 60) / 2)) + 0.00295
- d_prime = 1 / (1 + exp((V_membrane - 33) / (-12)))
- i_Ca_L = g_Ca_L * d_L * f_L * d_prime * (V_membrane - E_Ca_app)
- E0_alpha_d_L = V_L_type_Ca_channel_d_L_gate + 35
- E0_beta_d_L = V_L_type_Ca_channel_d_L_gate - 5
- alpha_d_L = (-16.72) * E0_alpha_d_L / (exp(E0_alpha_d_L / (-2.5)) - 1) + (-50) * V_L_type_Ca_channel_d_L_gate / (exp(V_L_type_Ca_channel_d_L_gate / (-4.808)) - 1)
- beta_d_L = 4.48 * E0_beta_d_L / (exp(E0_beta_d_L / 2.5) - 1)
- d_L_infinity = 1 / (1 + exp((V_L_type_Ca_channel_d_L_gate + 0.95) / (-6.6)))
- tau_d_L = 1 / (alpha_d_L + beta_d_L)
- E0_f_L = V_L_type_Ca_channel_f_L_gate + 28
- alpha_f_L = 8.49 * E0_f_L / (exp(E0_f_L / 4) - 1)
- beta_f_L = 67.922 / (1 + exp(E0_f_L / (-4)))
- f_L_infinity = alpha_f_L / (alpha_f_L + beta_f_L)
- x_f = (V_L_type_Ca_channel_f_L_gate + 37.427) / 20.213
- tau_f_L = 0.211 * exp((-x_f) * x_f) + 0.015
- i_Ca_T = g_Ca_T * d_T * f_T * (V_membrane - E_Ca_T)
- E0_d_T = V_T_type_Ca_channel_d_T_gate + 23
- alpha_d_T = 674.173 * exp(E0_d_T / 30)
- beta_d_T = 674.173 * exp(E0_d_T / (-30))
- d_T_infinity = 1 / (1 + exp(E0_d_T / (-6.1)))
- tau_d_T = 1 / (alpha_d_T + beta_d_T)
- E0_f_T = V_T_type_Ca_channel_f_T_gate + 75
- alpha_f_T = 9.637 * exp(E0_f_T / (-83.333))
- beta_f_T = 9.637 * exp(E0_f_T / 15.385)
- f_T_infinity = alpha_f_T / (alpha_f_T + beta_f_T)
- tau_f_T = 1 / (alpha_f_T + beta_f_T)
- E_K = R * T / F * ln(K_c / K_i)
- i_to = g_to * r * (0.59 * s1^3 + 0.41 * s2^3) * (0.6 * s3^6 + 0.4) * (V_membrane - E_K)
- alpha_r = 386.6 * exp(V_Ca_independent_transient_outward_K_current_r_gate / 12)
- beta_r = 8.011 * exp(V_Ca_independent_transient_outward_K_current_r_gate / (-7.2))
- r_infinity = 1 / (1 + exp((V_Ca_independent_transient_outward_K_current_r_gate + 15) / (-5.633)))
- tau_r = 1 / (alpha_r + beta_r) + 0.0004
- s1_infinity = 1 / (1 + exp((V_Ca_independent_transient_outward_K_current_s1_gate + 28.29) / 7.06))
- tau_s1 = 0.5466 / (1 + exp((V_Ca_independent_transient_outward_K_current_s1_gate + 32.8) / 0.1)) + 0.0204
- s2_infinity = 1 / (1 + exp((V_Ca_independent_transient_outward_K_current_s2_gate + 28.29) / 7.06))
- tau_s2 = 5.75 / (1 + exp((V_Ca_independent_transient_outward_K_current_s2_gate + 32.8) / 0.1)) + 0.45 / (1 + exp((V_Ca_independent_transient_outward_K_current_s2_gate - 13.54) / (-13.97)))
- s3_infinity = (1 / (1 + exp((V_Ca_independent_transient_outward_K_current_s3_gate + 50.67) / 27.38)) + 0.666) / 1.666
- tau_s3 = 7.5 / (1 + exp((V_Ca_independent_transient_outward_K_current_s3_gate + 23) / 0.5)) + 0.5
- i_Ks = g_Ks * z * (V_membrane - E_K)
- i_Kr = g_Kr * p_a * p_i * (V_membrane - E_K)
- alpha_z = 1.66 * exp(V_delayed_rectifier_K_current_z_gate / 69.452)
- beta_z = 0.3 * exp(V_delayed_rectifier_K_current_z_gate / (-21.826))
- z_infinity = 1 / (1 + exp((V_delayed_rectifier_K_current_z_gate - 0.9) / (-13.8)))
- tau_z = 1 / (alpha_z + beta_z) + 0.06
- alpha_p_a = 9 * exp(V_delayed_rectifier_K_current_pa_gate / 25.371)
- beta_p_a = 1.3 * exp(V_delayed_rectifier_K_current_pa_gate / (-13.026))
- p_a_infinity = 1 / (1 + exp((V_delayed_rectifier_K_current_pa_gate + 5.1) / (-7.4)))
- tau_p_a = 1 / (alpha_p_a + beta_p_a)
- alpha_p_i = 100 * exp(V_delayed_rectifier_K_current_pi_gate / (-54.645))
- beta_p_i = 656 * exp(V_delayed_rectifier_K_current_pi_gate / 106.157)
- p_i_infinity = 1 / (1 + exp((V_delayed_rectifier_K_current_pi_gate + 47.3921) / 18.6603))
- tau_p_i = 1 / (alpha_p_i + beta_p_i)
- i_K1 = g_K1 * (V_membrane - E_K) * (K_c / (K_c + KmK1))^3 * 1 / (1 + exp(steepK1 * F * (V_membrane - E_K - shiftK1) / (R * T)))
- E_Ca = R * T / (2 * F) * ln(Ca_c / Ca_i)
- E_Cl = R * T / F * ln(Cl_i / Cl_c)
- E_B_Cl = E_Cl - 0.49 * (E_Cl + 30.59)
- i_B_Na = g_B_Na * (V_membrane - E_Na)
- i_B_Ca = g_B_Ca * (V_membrane - E_Ca)
- i_B_Cl = g_B_Cl * (V_membrane - E_B_Cl) * (1 + exp((V_membrane - (E_Cl + 36.95)) / 74.514))
- i_p = i_NaK_max * K_c / (K_c + k_NaK_K) * Na_i^1.5 / (Na_i^1.5 + k_NaK_Na^1.5) * 1.6 / (1.5 + exp((V_membrane + 60) / (-40)))
- i_CaP = i_CaP_max * Ca_i / (Ca_i + k_CaP)
- i_NaCa = k_NaCa * (Na_i^3 * Ca_c * exp(gamma * F * V_membrane / (R * T)) - Na_c^3 * Ca_i * exp((gamma - 1) * V_membrane * F / (R * T))) / (1 + d_NaCa * (Na_c^3 * Ca_i + Na_i^3 * Ca_c) * (1 + Ca_i / 0.0069))
- dOCdt = 200000 * Ca_i * (1 - O_C) - 476 * O_C
- dOTCdt = 78400 * Ca_i * (1 - O_TC) - 392 * O_TC
- dOTMgCdt = 200000 * Ca_i * (1 - O_TMgC - O_TMgMg) - 6.6 * O_TMgC
- r_act = 203.8 * exp(0.08 * (V_membrane - 40)) + 203.8 * (Ca_i / (Ca_i + k_rel))^4
- r_inact = 33.96 + 339.6 * (Ca_i / (Ca_i + k_rel))^4
- i_up = I_up_max * (Ca_i / k_cyca - k_xcs^2 * Ca_up / k_srca) / ((Ca_i + k_cyca) / k_cyca + k_xcs * (Ca_up + k_srca) / k_srca)
- i_tr = (Ca_up - Ca_rel) * 2 * F * Vol_rel / tau_tr
- i_rel = alpha_rel * (F2 / (F2 + 0.25))^2 * (Ca_rel - Ca_i)

Parameters
V_membrane (V) = -69.8366; R = 8314.47; T = 308; F = 96485.3; Cm = 5e-05; stim_start = 0.1; stim_end = 100000; stim_period = 1; stim_duration = 0.0008; stim_amplitude = -2; P_Na = 1.4e-06; m = 0.01309
V_sodium_current_m_gate (V); time_sodium_current_m_gate (time); h1 = 0.706; V_sodium_current_h1_gate (V); time_sodium_current_h1_gate (time); h2 = 0.61493; V_sodium_current_h2_gate (V); time_sodium_current_h2_gate (time); g_Ca_L = 0.004; E_Ca_app = 60; d_L = 3e-05; V_L_type_Ca_channel_d_L_gate (V)
time_L_type_Ca_channel_d_L_gate (time); f_L = 0.99981; V_L_type_Ca_channel_f_L_gate (V); time_L_type_Ca_channel_f_L_gate (time); g_Ca_T = 0.006; E_Ca_T = 38; d_T = 0.00046; V_T_type_Ca_channel_d_T_gate (V); time_T_type_Ca_channel_d_T_gate (time); f_T = 0.30752; V_T_type_Ca_channel_f_T_gate (V); time_T_type_Ca_channel_f_T_gate (time)
g_to = 0.050002; r = 6e-05; V_Ca_independent_transient_outward_K_current_r_gate (V); time_Ca_independent_transient_outward_K_current_r_gate (time); s1 = 0.5753; V_Ca_independent_transient_outward_K_current_s1_gate (V); time_Ca_independent_transient_outward_K_current_s1_gate (time); s2 = 0.39871; V_Ca_independent_transient_outward_K_current_s2_gate (V); time_Ca_independent_transient_outward_K_current_s2_gate (time); s3 = 0.57363; V_Ca_independent_transient_outward_K_current_s3_gate (V)
time_Ca_independent_transient_outward_K_current_s3_gate (time); g_Ks = 0.0025; g_Kr = 0.0035; z = 0.02032; V_delayed_rectifier_K_current_z_gate (V); time_delayed_rectifier_K_current_z_gate (time); p_a = 0.00016; V_delayed_rectifier_K_current_pa_gate (V); time_delayed_rectifier_K_current_pa_gate (time); p_i = 0.76898; V_delayed_rectifier_K_current_pi_gate (V); time_delayed_rectifier_K_current_pi_gate (time)
g_K1 = 0.005088; KmK1 = 0.59; steepK1 = 1.393; shiftK1 = -3.6; g_B_Na = 6.4e-05; g_B_Ca = 3.1e-05; g_B_Cl = 0.00012; k_NaK_K = 1; k_NaK_Na = 11; i_NaK_max = 0.06441; i_CaP_max = 0.009509; k_CaP = 0.0002
k_NaCa = 2e-05; d_NaCa = 0.0003; gamma = 0.45; Na_i = 8.4; Ca_i = 7.305e-05; K_i = 100; Cl_i = 30; Vol_i = 1.26e-05; Vol_Ca = 5.884e-06; O_C = 0.02981; O_TC = 0.01442; O_TMgC = 0.23532
O_TMgMg = 0.67476; Mg_i = 2.5; Na_c = 140; Ca_c = 2.5; K_c = 5; Cl_c = 132; I_up_max = 2.8; k_cyca = 0.0003; k_srca = 0.5; k_xcs = 0.4; alpha_rel = 200; Ca_rel = 0.59984
Ca_up = 0.64913; Vol_up = 3.969e-07; Vol_rel = 4.41e-08; O_Calse = 0.41837; F1 = 0.21603; F2 = 0.00205; F3 = 0.68492; tau_tr = 0.01; k_rel = 0.0003; k_F3 = 0.815

This is Lindblad1996_ActionPotential_AtrialMyocyte (BioModels MODEL1006230015).

Publication: PMID 8897964

This a model from the article:
A model of the action potential and underlying membrane currents in a rabbit atrial cell.
Lindblad DS, Murphey CR, Clark JW, Giles WR. Am J Physiol 1996 Oct;271(4 Pt 2):H1666-96 8897964 ,
Abstract:
We have developed a mathematical model of the rabbit atrial myocyte and have used it in an examination of the ionic basis of the atrial action potential. Available biophysical data have been incorporated into the model to quantify the specific ultrastructural morphology, intracellular ion buffering, and time- and voltage-dependent currents and transport mechanisms of the rabbit atrial cell. When possible, mathematical expressions describing ionic currents identified in rabbit atrium are based on whole cell voltage-clamp data from enzymatically isolated rabbit atrial myocytes. This membrane model is coupled to equations describing Na+, K+, and Ca2+ homeostasis, including the uptake and release of Ca2+ by the sarcoplasmic reticulum and Ca2+ buffering. The resulting formulation can accurately simulate the whole cell voltage-clamp data on which it is based and provides fits to a family of rabbit atrial cell action potentials obtained at 35 degrees C over a range of stimulus rates (0.2-3.0 Hz). The model is utilized to provide a qualitative prediction of the intracellular Ca2+ concentration transient during the action potential and to illustrate the interactions between membrane currents that underlie repolarization in the rabbit atrial myocyte.
This model was taken from the CellML repository and automatically converted to SBML.
The original model was: Lindblad DS, Murphey CR, Clark JW, Giles WR. (1996) - version=1.0
The original CellML model was created by:
Penny Noble
The University of Oxford